Organism: Borreliella burgdorferi (strain ATCC 35210 / DSM 4680 / CIP 102532 / B31) (Borrelia burgdorferi)

Sub-pathway: ppGpp from GDP
Step 1 of 1: Guanosine-3',5'-bis(diphosphate) 3'-pyrophosphohydrolase, gene spoT (BB_0198), UniProt O51216, EC 3.1.7.2
  guanosine 3',5'-bis(diphosphate) + H2O = GDP + diphosphate + H(+) [RHEA:14253]
  Cofactors: Mn(2+)
  Function: In eubacteria ppGpp (guanosine 3'-diphosphate 5'-diphosphate) is a mediator of the stringent response that coordinates a variety of cellular activities in response to changes in nutritional abundance. This enzyme catalyzes the degradation of ppGpp into GDP. It may also be capable of catalyzing the synthesis of ppGpp (By similarity).

Pathway: ppGpp biosynthesis (purine metabolism) in Borreliella burgdorferi (strain ATCC 35210 / DSM 4680 / CIP 102532 / B31) (Borrelia burgdorferi).
